S-adenosyl-L-methionine biosynthesis in Hyperthermus butylicus (strain DSM 5456 / JCM 9403 / PLM1-5)

Class: Amino-acid biosynthesis

Sub-pathway: S-adenosyl-L-methionine from L-methionine
Step 1 of 1: S-adenosylmethionine synthase, gene mat (Hbut_0083), UniProt A2BIZ8, EC 2.5.1.6
  L-methionine + ATP + H2O = S-adenosyl-L-methionine + phosphate + diphosphate [RHEA:21080]
  Cofactors: Mg(2+)
  Function: Catalyzes the formation of S-adenosylmethionine from methionine and ATP.
  Evidence for the pathway: by sequence model
